Respiratory complications by metformin
Anti-Inflammatory Potential of the Anti-Diabetic Drug Metformin in the Prevention of Inflammatory Complications and Infectious Diseases Including COVID-19: A Narrative Review. Trevor J. Plowman, et al. Int J Mol Sci. 2024 May;25(10). PMC11121530, F2

Regulation of respiratory complications by metformin. By preventing the mitochondrial respiratory chain complex 1, metformin increases AMPK levels. Metformin prevents activation of the NF-κB signaling pathway and NLRP3 inflammasome pathway in an AMPK-dependent and -independent manner. Thus, by preventing immune and inflammatory responses, metformin prevents airway inflammation, airway remodeling, and hyperresponsiveness during respiratory complications. AMPK: AMP-activated protein kinase; IL-1b: interleukin -1b; NF-κB: nuclear factor kappa binding protein; NLRP3: NLR family pyrin domain containing 3; and ROS: reactive oxygen species

Possible Homo sapiens genes, matched automatically to the figure's text: PRKAA1, PRKAA2, PRKAB1, PRKAB2, PRKAG1, PRKAG2, PRKAG3, NLRP3, IL18, IL1A, IL1B, IL6, IL13
